Organism: Mus musculus

Receptors in cell-cell communication lists:
Fzd6 (Frizzled-6): listed by ConnectomeDB2025; inferred from the human pair; PMID 30594556
Lrp6 (Low-density lipoprotein receptor-related protein 6): listed by ConnectomeDB2025; inferred from the human pair; PMID 30594556

Ligand: Smoc2
Protein name: SPARC-related modular calcium-binding protein 2